Carbocysteine
Homo sapiens, Comparative Toxicogenomics Database, MeSH D002233

Interactions in context:
- Carbocysteine inhibits the reaction [Tobacco Smoke Pollution results in increased expression of CDKN1A protein] (PMID 24076166)
- Carbocysteine inhibits the reaction [Tobacco Smoke Pollution promotes the reaction [IL1B results in increased secretion of CXCL8 protein]] (PMID 24076166)
- Carbocysteine inhibits the reaction [Tobacco Smoke Pollution results in increased expression of TLR4 protein] (PMID 24076166, 24269501)

Effects on cell and tissue processes:
- [Ribavirin affects amino acid metabolic process] which results in increased abundance of Carbocysteine, in Lung, Cell Line, Tumor (PMID 36529159)
- Carbocysteine inhibits the reaction [Tobacco Smoke Pollution affects positive regulation of inflammatory response], in Nasal Septum, Epithelial Cells, Cell Line (PMID 24269501)
- Carbocysteine inhibits the reaction [Tobacco Smoke Pollution promotes the reaction [IL1B protein affects positive regulation of interleukin-8 production]], in Bronchi, Epithelial Cells, Cell Line (PMID 24076166)
- Carbocysteine inhibits the reaction [Tobacco Smoke Pollution affects positive regulation of neutrophil chemotaxis], in Bronchi, Epithelial Cells, Cell Line (PMID 24076166)
- Carbocysteine inhibits the reaction [Tobacco Smoke Pollution affects positive regulation of neutrophil chemotaxis], in Nasal Septum, Epithelial Cells, Cell Line (PMID 24269501)
- Carbocysteine inhibits the reaction [Tobacco Smoke Pollution affects reactive oxygen species metabolic process], in Nasal Septum, Epithelial Cells, Cell Line (PMID 24269501)
- Carbocysteine inhibits the reaction [Tobacco Smoke Pollution affects regulation of cellular senescence], in Bronchi, Epithelial Cells, Cell Line (PMID 24076166)
- Carbocysteine affects the reaction [Tobacco Smoke Pollution affects regulation of innate immune response], in Bronchi, Epithelial Cells, Cell Line (PMID 24076166)
- Carbocysteine inhibits the reaction [Tobacco Smoke Pollution affects response to oxidative stress], in Nasal Septum, Epithelial Cells, Cell Line (PMID 24269501)
